Pathway figure: Schematic representation of the suggested action mechanism of Cd and PDRN through the pERK 1/2/TGFB3 signaling pathway at level of Sertoli cells in mice
Paper: Polydeoxyribonucleotide, an Adenosine-A2A Receptor Agonist, Preserves Blood Testis Barrier from Cadmium-Induced Injury. Francesco Squadrito, et al. Front Pharmacol. 2016;7:537. PMC5222826, FIGURE 8
Text mining of the figure suggests these Homo sapiens genes: INHA, CGA, LHB, FSHB, CDH2, TGFB3, INHBB

Caption: Schematic representation of the suggested action mechanism of Cd and PDRN through the pERK 1/2/TGF-β3 signaling pathway at level of Sertoli cells in mice.
